(LFuc)1 (Ser/Thr)1
KEGG glycan G12557

Properties
* Mass: 146.1 (Ser/Thr)
* Composition: (LFuc)1 (Ser/Thr)1

Cross-references
* CCSD
* :
* 27495
* 27496
* 37945
* GlyTouCan:
* G96881BQ
